# DAPK1
Organism: Homo sapiens
Identifier: P53355
Protein name: Death-associated protein kinase 1

Regulation collected from pathway and interaction resources:
DAPK1 (Death-associated protein kinase 1) inhibits DAPK1 [HINT, HPRD, HPRD-phos, IntAct, Kinexus, PhosphoSite, SIGNOR, SPIKE, dbPTM, iPTMnet, phosphoELM; PMID 11573098, 19180116, 19712061, 20103772, 20220139, 21738225, 27133022, 11579085, 15729359, 16213824, 17056602, 17324930, 31116076, 32977471]
CALM1 (Calmodulin-1) activates (majority of sources) or inhibits DAPK1 [CA1, Cui2007, HINT, InnateDB, IntAct, Lit-BM-17, SPIKE, Wang; PMID 9367156, 20103772, 15048887, 11313698]
MAPK3 (Mitogen-activated protein kinase 3) activates DAPK1 [HPRD, InnateDB, IntAct, Lit-BM-17, PhosphoSite, SPIKE, iPTMnet; PMID 15616583, 25241761, 26769850, 17145710]
CALM2 (Calmodulin-2) activates DAPK1 [CA1, Cui2007, InnateDB, IntAct, Lit-BM-17, Wang; PMID 9367156, 20103772, 15048887]
CALM3 (Calmodulin-3) activates DAPK1 [CA1, Cui2007, InnateDB, IntAct, Lit-BM-17, Wang; PMID 9367156, 20103772, 15048887]
KLHL20 (Kelch-like protein 20) inhibits DAPK1 [HINT, IntAct, Lit-BM-17, SIGNOR; PMID 20389280, 25619834, 31279627]
RPS6KA1 (Ribosomal protein S6 kinase alpha-1) inhibits DAPK1 [ACSN, Kinexus, PhosphoPoint, PhosphoSite, REACH, SPIKE, dbPTM, iPTMnet, phosphoELM; PMID 18974095, 16213824, 21785723]
SRC (Proto-oncogene tyrosine-protein kinase Src) inhibits DAPK1 [PhosphoSite, REACH, SIGNOR, SPIKE, Sparser, iPTMnet; PMID 17803936, 21785723, 28976934]
DAPK3 (Death-associated protein kinase 3) acts on DAPK1 [HPRD, PhosphoPoint, PhosphoSite, SPIKE, phosphoELM; PMID 11579085, 18239682]
RPS6KA2 (Ribosomal protein S6 kinase alpha-2) acts on DAPK1 [ACSN, PhosphoPoint, PhosphoSite, phosphoELM; PMID 18974095, 16213824]
RPS6KA3 (Ribosomal protein S6 kinase alpha-3) inhibits DAPK1 [ACSN, Kinexus, PhosphoNetworks, PhosphoPoint, PhosphoSite, SPIKE, dbPTM, iPTMnet, phosphoELM; PMID 18974095, 16213824]
UNC5B (Netrin receptor UNC5B) activates (majority of sources) or inhibits DAPK1 [BioGRID, HPRD, Lit-BM-17, SPIKE, Wang; PMID 15729359, 21172653]
DAPK2 (Death-associated protein kinase 2) acts on DAPK1 [HPRD, PhosphoPoint, PhosphoSite, phosphoELM; PMID 11579085]
HSP90AA1 (Heat shock protein HSP 90-alpha) activates DAPK1 [SPIKE; PMID 16551624]
MAP1B (Microtubule-associated protein 1B) activates DAPK1 [SPIKE; PMID 18195017]
MAPK1 (Mitogen-activated protein kinase 1) activates DAPK1 [HPRD, HPRD-phos, InnateDB, KEGG, Kinexus, LMPID, Lit-BM-17, PhosphoNetworks, PhosphoPoint, PhosphoSite, SIGNOR, SPIKE, dbPTM, iPTMnet, phosphoELM; PMID 15616583]
MIB1 (E3 ubiquitin-protein ligase MIB1) inhibits DAPK1 [HPRD, SIGNOR, SPIKE; PMID 12351649]
NEO1 (Neogenin) activates DAPK1 [SPIKE; PMID 18583991]
PPP2CA+PPP2R5A+PTPA complex activates DAPK1 [SPIKE; PMID 18806755]
PTPRF (Receptor-type tyrosine-protein phosphatase F) activates DAPK1 [SIGNOR, SPIKE; PMID 17803936]
RPL13A complex inhibits DAPK1 [SPIKE; PMID 18995835]
RPS6KA4 (Ribosomal protein S6 kinase alpha-4) acts on DAPK1 [ACSN, PhosphoSite, phosphoELM; PMID 18974095]
RPS6KA5 (Ribosomal protein S6 kinase alpha-5) acts on DAPK1 [ACSN, PhosphoSite, phosphoELM; PMID 18974095]
RPS6KA6 (Ribosomal protein S6 kinase alpha-6) acts on DAPK1 [ACSN, PhosphoSite, phosphoELM; PMID 18974095]
SMAD2 (SMAD family member 2) activates DAPK1 [SPIKE; PMID 11740493]
SMAD3 (SMAD family member 3) activates DAPK1 [SPIKE; PMID 11740493]
SMAD4 (SMAD family member 4) activates DAPK1 [SPIKE; PMID 11740493]
TP53 (Cellular tumor antigen p53) activates DAPK1 [SPIKE; PMID 15608685]
Signalling regulators without a cited paper, each activates DAPK1: CEBPB [Wang]
Signalling regulators without a cited paper, each inhibits DAPK1: NTN1 [Wang]
Signalling regulators without a cited paper, each acts on DAPK1: RSKR [PhosphoSite, phosphoELM]; STK17A, STK17B [HPRD, PhosphoSite, phosphoELM]
CEBPB (CCAAT/enhancer-binding protein beta) induces transcription of DAPK1 [ExTRI, GEREDB, TRRUST, DoRothEA confidence D; PMID 18250155, 19521987, 24217921]
NFKB1 complex represses transcription of DAPK1 [ExTRI, NTNU.Curated; PMID 22096027, 24217921]
NFKB1+NFKB2 complex represses transcription of DAPK1 [ExTRI, NTNU.Curated; PMID 22096027, 24217921]
NFKB1+REL complex represses transcription of DAPK1 [ExTRI, NTNU.Curated; PMID 22096027, 24217921]
NFKB1+RELA complex represses transcription of DAPK1 [ExTRI, NTNU.Curated; PMID 22096027, 24217921]
NFKB1+RELB complex represses transcription of DAPK1 [ExTRI, NTNU.Curated; PMID 22096027, 24217921]
NFKB2 (Nuclear factor NF-kappa-B p100 subunit) represses transcription of DAPK1 [ExTRI, NTNU.Curated, ReMap, DoRothEA confidence D; PMID 22096027, 24217921]
NFKB2 complex represses transcription of DAPK1 [ExTRI, NTNU.Curated; PMID 22096027, 24217921]
NFKB2+REL complex represses transcription of DAPK1 [ExTRI, NTNU.Curated; PMID 22096027, 24217921]
NFKB2+RELA complex represses transcription of DAPK1 [ExTRI, NTNU.Curated; PMID 22096027, 24217921]
NFKB2+RELB complex represses transcription of DAPK1 [ExTRI, NTNU.Curated; PMID 22096027, 24217921]
REL complex represses transcription of DAPK1 [ExTRI, NTNU.Curated; PMID 22096027, 24217921]
RELA complex represses transcription of DAPK1 [ExTRI, NTNU.Curated; PMID 22096027, 24217921]
RELA+RELB complex represses transcription of DAPK1 [ExTRI, NTNU.Curated; PMID 22096027, 24217921]
RELB complex represses transcription of DAPK1 [ExTRI, NTNU.Curated; PMID 22096027, 24217921]
REL+RELA complex represses transcription of DAPK1 [ExTRI, NTNU.Curated; PMID 22096027, 24217921]
REL+RELB complex represses transcription of DAPK1 [ExTRI, NTNU.Curated; PMID 22096027, 24217921]
STAT3 (Signal transducer and activator of transcription 3) represses transcription of DAPK1 [ExTRI, NTNU.Curated; PMID 23438478, 24217921]
AR (Androgen receptor) regulates transcription of DAPK1 [HTRIdb; PMID 20610535]
FOXA1 (Hepatocyte nuclear factor 3-alpha) regulates transcription of DAPK1 [JASPAR, PAZAR, DoRothEA confidence C; PMID 21572391]
FOXO1 (Forkhead box protein O1) induces transcription of DAPK1 [JASPAR, TFactS, DoRothEA confidence A; PMID 12351634]
FOXP3 (Forkhead box protein P3) regulates transcription of DAPK1 [HTRIdb; PMID 20554955]
HOXB7 (Homeobox protein Hox-B7) represses transcription of DAPK1 [TRRUST, DoRothEA confidence D; PMID 17540169]
MBD2 (Methyl-CpG-binding domain protein 2) induces transcription of DAPK1 [TRRUST, DoRothEA confidence D; PMID 21693597]
hsa-miR-103a-3p targets the mRNA of DAPK1 [miRTarBase; PMID 22593189]
hsa-miR-107 targets the mRNA of DAPK1 [miRTarBase; PMID 22593189]
hsa-miR-26b-5p targets the mRNA of DAPK1 [miRTarBase; PMID 33839982]
Phosphorylation at Ser289 by RPS6KA1 [KEA, PhosphoNetworks, PhosphoSite, REACH, dbPTM, phosphoELM; PMID 16213824, 21785723]; RPS6KA3 [KEA, PhosphoNetworks, PhosphoSite, REACH, dbPTM, phosphoELM; PMID 16213824, 21785723]; RPS6KA2 [KEA, PhosphoSite, phosphoELM; PMID 16213824]; DAPK1 [PhosphoSite]; RPS6KA5 [PhosphoSite, phosphoELM]; RPS6KA4 [PhosphoSite, phosphoELM]; RPS6KA6 [PhosphoSite, phosphoELM]; RSKR [PhosphoSite, phosphoELM]
Phosphorylation at Ser308 by DAPK1 [HPRD, KEA, PhosphoSite, SIGNOR, phosphoELM; PMID 11579085, 15729359]; DAPK2 [HPRD, KEA, PhosphoSite, phosphoELM; PMID 11579085]; DAPK3 [HPRD, KEA, PhosphoSite, phosphoELM; PMID 11579085]; STK17A [HPRD, PhosphoSite, phosphoELM]; STK17B [HPRD, PhosphoSite, phosphoELM]
Dephosphorylation at Tyr490 by PTPRF [SIGNOR; PMID 17803936]
Phosphorylation at Tyr490 by PTPRF [SIGNOR; PMID 17803936]; SRC [PhosphoSite, SIGNOR; PMID 17803936]
Dephosphorylation at Tyr491 by PTPRF [SIGNOR; PMID 17803936]
Phosphorylation at Tyr491 by SRC [PhosphoSite, REACH, SIGNOR, Sparser; PMID 21785723, 28976934, 17803936]; PTPRF [SIGNOR; PMID 17803936]
Phosphorylation at Ser734 by MAPK1 [HPRD, KEA, PhosphoNetworks, PhosphoSite, SIGNOR, dbPTM, phosphoELM; PMID 15616583]; MAPK3 [PhosphoSite]
Binding partners, no direction known: IKBKG [InnateDB, Lit-BM-17; PMID 20098747]

Intercellular roles and location: intracellular, receptor, transmembrane
SIGNOR pathways: Neurotransmitters release
NetPath pathways: T Cell Receptor (TCR)